Data on one enzyme class from the literature (BRENDA) (part 3 of 5)
Reaction: L-alanine + glyoxylate = pyruvate + glycine
Subunits in Homo sapiens: dimer (2 * 43000, SDS-PAGE) [Danpure 1994, Leiper 1996, Lumb 2000, Zhang 2001, Danpure 2003]; dimer (2 * 43000, immunoreaction) [Danpure 1994]; dimer (2 * 43000, homodimer) [Zhang 2001]; homodimer (2 * 43000, SDS-PAGE) [Koul 2005]; homodimer [Huber 2005, Cellini 2011, Dindo 2019]; the two allelic forms consist of a wild-type major allele, AGTma, and a minor allele, AGTmi. Wild-type minor allele displays about 46-50% of the activity of the major allele [Hopper 2008]; x * 43000, SDS-PAGE [Coulter-Mackie 2008]; analysis of wild-type and mutants after partial digestions using trypsin. Partial digestion by trypsin provides an indicator of proper folding of the enzyme, while for some mutants, sensitivity to trypsin can be ameliorated by addition of pyridoxal 5'-phosphate or aminooxyacetic acid [Coulter-Mackie 2008]; homodimer (gel filtration) [Cellini 2010b, Montioli 2012]; x * 50000, about, SDS-PAGE [Jarzebska 2019]; monomer or dimer (the enzyme displays a a dimer-monomer equilibrium) [Dindo 2016]; Arg118, Phe238 and Phe240 are interfacial residues not essential for transaminase activity but important for dimer-monomer dissociation. AGT dimer interface model, overview. A synergic role of the residues Arg118 and Phe240 exist on the formation of the dimer of AGT-Mi, and substitution of both Phe238 and Phe240 with Ser might be relevant in preventing monomer-monomer aggregation. Proposed folding and dimerization pathway of wild-type AGT-Mi and of mutant I244T-Mi and F152T-Mi variant, overviews [Dindo 2016]; homodimer (structure modeling with monomer-monomer interface and active site, overview) [Dindo 2018]; dimerization is considered a crucial event, because it is supposed to influence the overall stability of the protein as well as its intracellular fate, including, in particular, the correct peroxisomal localization. Rigid-body protein-protein docking simulations aiming at predicting and analyzing the quaternary structure of proteins using the structure of dimeric AGT in complex with the tetratricopeptide repeat (TPR) domain of human Pex5p (PDB ID 3R9A), overview [Dindo 2018]; biochemical properties of Pro11 and Ile56 variants: secondary, tertiary, and quaternary structures, overview [Dindo 2020]
Molecular weight in Homo sapiens: 43000 Da (2 * 43000, SDS-PAGE) [Danpure 1994, Leiper 1996, Lumb 2000, Zhang 2001, Danpure 2003, Koul 2005]; 43000 Da (2 * 43000, immunoreaction) [Danpure 1994]; 90000 Da [Leiper 1996]; 43000 Da (2 * 43000, homodimer) [Zhang 2001]; 48600 Da (SDS-PAGE) [Coulter-Mackie 2006]; 43000 Da (x * 43000, SDS-PAGE) [Coulter-Mackie 2008]; 52000 Da (FLAG-tagged enzyme, SDS-PAGE) [Rodionov 2010]; 42700 Da (about 42700 Da, SDS-PAGE) [Cellini 2010a]
pH optimum in Homo sapiens: 7.8-8 [Rumsby 1997]; 7.5-8.5 (recombinant enzyme) [Lumb 2000]; 7.4 (assay at) [Dindo 2019, Dindo 2016, Dindo 2018, Dindo 2020]
pH range in Homo sapiens: 7-8.2 [Rumsby 1997]
Temperature optimum in Homo sapiens: 25 °C (assay at) [Dindo 2019, Dindo 2016, Dindo 2018, Dindo 2020]
Thermal stability in Homo sapiens: 70.1 °C (the melting temperature of the minor allele holoenzyme is at 70.1°C) [Cellini 2009]; 76.3 °C (the melting temperature of the major allele holoenzyme is at 76.3°C) [Cellini 2009]
Stability in Homo sapiens: human AGT can substitute for function of yeast Agx1 (Yeast alanine:glyoxylate aminotransferase) and that mutations associated with disease in humans show reduced growth in yeast. The reduced growth of minor allele mutants reflects reduced protein levels, indicating that these proteins are less stable than wild-type AGT in yeast [Hopper 2008]; partial digestion by trypsin provides an indicator of proper folding of the enzyme, while for some mutants, sensitivity to trypsin can be ameliorated by addition of pyridoxal 5'-phosphate or aminooxyacetic acid [Coulter-Mackie 2008]; partial trypsin digestion provides an indicator of proper folding of the mutant enzyme. For selected mutations the sensitivity to trypsin can be ameliorated by addition of pyridoxal phosphate or aminooxy acetic acid as specific pharmacological chaperones [Coulter-Mackie 2008]; major allele (P11/I340) is more stable against increasing urea concentrations than minor allele (P11L/I340M) or mutant protein P11L/I340M/G170R [Cellini 2010b]
Storage in Homo sapiens: -20°C, wild-type and mutant enzyme G82E are stable for at least 1 month [Cellini 2007]
Crystal structure in Homo sapiens: crystals belong to space group P4(1)2(1)2 or its enantiomorph with uni-cell parameters a = b = 90.81, c = 142.62 A [Zhang 2001]; using 10% (w/v) PEG 4000 in 0.1 M Na HEPES pH 7.5 [Djordjevic 2010]; mutant S187F, to a resolution of 2.9 A. The overall conformation of the variant is similar to that of normal AGTwith a displacement of the PLP-binding Lys209 and Val185, located on the re and si side of PLP, respectively, and slight conformational changes of other active site residues, in particular Trp108, the base stacking residue with the pyridine cofactor moiety. This results in a mispositioning of the AGT-pyridoxamine 5'-phosphate complex and of the external aldimine [Oppici 2013b]; purified recombinant wild-type enzyme in complex with inhibitors L- and D-cycloserine (LCS and DCS), hanging drop vapor diffusion technique, mixing of 0.001 ml of protein/ligand solution containing 0.215 mM enzyme, 2 mM DCS, and 50 mM potassium phosphate, pH 7.4, with an equal volume of reservoir solution containing 10-12% PEG 6000, 5% 2-methyl-2,4-pentanediol (MPD), and 0.1 M MES, pH 6.5, single crystals are cryoprotected by fast soaking into a reservoir solution containing 2 mM DCS and 25% MPD, for the AGT-LCS complex, AGT native crystals grown in the described conditions, with the exception of DCS, are soaked into a solution containing the reservoir and 20 mM LCS and 20% MPD, X-ray diffraction structure determination and analysis at 2.7-3.0 A resolution, modelling [Dindo 2019]
Cloning in Homo sapiens: mammalian expression vector pHYK, expressed in COS-1 cells [Leiper 1996]; cloned and expressed in Escherichia coli JM109 [Lumb 2000]; human AGT expressed in Escherichia coli B834(DE3) [Zhang 2001]; AGXT cDNA cloned, AGXT*LTM expressed as a GST-fusion protein in Escherichia coli BL21(RIL) and in Sf9 cells [Santana 2003]; expressed in COS-1a cells [Huber 2005]; expressed in Escherichia coli [Coulter-Mackie 2006, Cellini 2011, Cellini 2010b]; expressed in Mus musculus embryonic stem cells [Salido 2006]; expression in Escherichia coli [Cellini 2007, Coulter-Mackie 2008]; wild-type and G82E mutant His-tagged enzyme expressed in Escherichia coli [Cellini 2007]; expression in HeLa cell [Ikeda 2008]; expression vectors of the enhanced green fluorescent protein-tagged alanine:glyoxylate aminotransferase and deletion mutants are introduced into HeLa cells to identify the peroxisomal targeting signal of the alanine:glyoxylate aminotransferase [Ikeda 2008]; human AGT can substitute for function of yeast Agx1 (yeast alanine:glyoxylate aminotransferase) and that mutations associated with disease in humans show reduced growth in yeast. The reduced growth of minor allele mutants reflects reduced protein levels, indicating that these proteins are less stable than wild-type AGT in yeast [Hopper 2008]; expression of of untagged alanine-glyoxylate aminotransferase in Escherichia coli [Cellini 2008]; expressed in Escherichia coli JM109 cells [Djordjevic 2010]; expressed in COS-7 cells and human umbilical vein endothelial cells with a C-terminal FLAG epitope tag [Rodionov 2010]; for sequence determination, GFP-fusion proteins used in localization experiments [Kawai 2012]; His-tagged protein expressed in Escherichia coli JM109, expressed in CHO cells [Montioli 2012]; expressed in stably transformed CHO cells [Fargue 2013]; expression in CHO cell [Oppici 2013a]; gene AGXT2, real-time RT-PCR enzyme expression analysis [Jarzebska 2019]; gene AGT, recombinant expression of wild-type and mutant G41R enzymes in Escherichia coli strain BL21, recombinant expression of wild-type AGT and the G41R variant in CHO-GO cells, that overexpress glycolate oxidase [Dindo 2019]; gene AGXT, recombinant expression of His-tagged wild-type and mutant enzymes in Escherichia coli [Dindo 2018]; gene AGXT, quantitative real-time reverse transcription-PCR enzyme expression analysis [Sun 2019]; gene AGXT, recombinant expression of His-tagged wild-type and mutant enzymes in Escherichia coli strain BL21 [Dindo 2020]
Purification in Homo sapiens: recombinant enzyme [Lumb 2000, Zhang 2001, Danpure 2003, Santana 2003, Cellini 2008]; recombinant wild-type and G82E mutant His-tagged enzyme [Cellini 2007]; nickel-resin affinity chromatography, gel filtration [Djordjevic 2010]
Renaturation in Homo sapiens: denaturation of enzyme with guanidine-HCl and re-folding, complete renaturation. Mutations G41V and G41R, associated with primary hyperoxaluria type I, show enhanced activity after re-folding. Pyridoxal 5-phosphate is not required for proper re-folding [Coulter-Mackie 2005b]; quick dilution (100fold) to an urea concentration that would be expected to support native enzyme, only about 20 and 5% of activity is recovered for major allele (P11/I340) and P11L/I340M (minor allele, respectively) [Cellini 2010b]
Application in Homo sapiens: medicine [Danpure 1994, Leiper 1996, Lumb 2000, Danpure 2003, Santana 2003, Zhang 2003]; medicine (hereditary disease primary hyperoxaluria type 1 is caused by a deficiency of the liver-specific peroxisomal enzyme alanine:glyoxylate aminotransferase, diagnosis with selective inhibitors and enzyme assays) [Horvath 1995, Rumsby 1997, Zhang 2001]; medicine (primary hyperoxaluria type I is a severe kidney stone disease caused by mutations in the protein alanine:glyoxylate aminotransferase) [Hopper 2008]; medicine (mutations in conserved residue Gly161 to Arg, Cys or Ser are associated with Primary Hyperoxaluria Type I, a severe rare disorder of metabolism. Mutations of Gly161 strongly reduce the expression levels and the intracellular half-life of AGT, and make the protein in the apo-form prone to an electrostatically-driven aggregation in the cell cytosol. The coenzyme pyridoxal 5'-phospahte, by shifting the equilibrium from the apo- to the holo-form, is able to reduce the aggregation propensity of the variants, thus partly decreasing the effect of the mutations) [Oppici 2013a]; analysis (development of an indirect glycolate cytotoxicity assay using CHO cells expressing glycolate oxidase and various normal and mutant forms of AGT) [Fargue 2016]; medicine (the effectiveness of pharmacological doses of pyridoxine results froman improved metabolic effectiveness of AGT. In cells expressing glycolate oxidase the great majority of glycolate is converted to oxalate and glyoxylate, with the latter causing the greater decrease in cell survival. Co-expression of normal AGTs and some, but not all, mutant AGT variants partially counteracts this cytotoxicity and leads to decreased synthesis of oxalate and glyoxylate. Increasing the extracellular pyridoxine up to 0.3 microM leads to an increased metabolic effectiveness of normal AGTs and the G170R variant. The increased survival seen with G170R is paralleled by a 40% decrease in oxalate and glyoxylate levels) [Fargue 2016]; diagnostics (loss of AGXT expression is correlated with a poor prognosis and differentiation of hepatocellular carcinoma (HCC)) [Sun 2019]
Natural substrates and products in Rattus norvegicus: L-alanine + glyoxylate => pyruvate + glycine [Noguchi 1978, Okuno 1982]
Substrates and products in Rattus norvegicus: L-alanine + glyoxylate => pyruvate + glycine (isoenzyme 1) [Noguchi 1978]; L-alanine + glyoxylate => pyruvate + glycine (isoenzyme 2 highly specific, little or no activity with other amino donors/acceptors) [Noguchi 1978]; L-alanine + hydroxypyruvate => pyruvate + L-serine (isoenzyme 1) [Noguchi 1978]; L-alanine + phenylpyruvate => pyruvate + L-phenylalanine (isoenzyme 1) [Noguchi 1978]; L-asparagine + glyoxylate => 4-amino-2,4-dioxobutanoate + glycine (isoenzyme 1) [Noguchi 1978]; L-glutamine + glyoxylate => 2-oxoglutaramate + glycine (isoenzyme 1) [Noguchi 1978]; L-histidine + glyoxylate => 3-(1H-imidazol-4-yl)-2-oxopropanoate + glycine (isoenzyme 1) [Noguchi 1978]; L-leucine + glyoxylate => 4-methyl-2-oxopentanoate + glycine (isoenzyme 1) [Noguchi 1978]; L-methionine + glyoxylate => 4-methylsulfanyl-2-oxobutanoate + glycine (isoenzyme 1) [Noguchi 1978]; L-phenylalanine + glyoxylate => phenylpyruvate + glycine (isoenzyme 1) [Noguchi 1978]; L-serine + glyoxylate => 3-hydroxy-2-oxopropanoate + glycine (isoenzyme 1) [Noguchi 1978]; L-serine + pyruvate => 3-hydroxy-2-oxopropanoate + L-alanine (isoenzyme 1) [Noguchi 1978]; L-tyrosine + glyoxylate => 3-(4-hydroxyphenyl)-2-oxopropanoate + glycine (isoenzyme 1) [Noguchi 1978]; isoenzyme 1, little or no activity with 2-oxoglutarate as amino acceptor and alanine, serine, glutamic acid, isoleucine, methionine, glutamine, asparagine, valine, aspartic acid, leucine, phenylalanine, tyrosine, histidine, tryptophan or 5-hydroxytryptophan [Noguchi 1978]; L-2-aminobutyrate + glyoxylate => 2-oxobutanoate + glycine [Okuno 1982]; L-alanine + 2-oxobutyrate => pyruvate + 2-aminobutanoate [Okuno 1982]; L-alanine + 4-methylthio-2-oxobutyrate => pyruvate + L-methionine (poor amino acceptor) [Okuno 1982]; L-alanine + pyruvate => pyruvate + L-alanine [Okuno 1982]; L-aspartate + glyoxylate => 2-oxosuccinate + glycine [Okuno 1982]; L-serine + glyoxylate => 3-hydroxy-2-oxopropanoate + glycine [Okuno 1982]; 2-oxoglutarate is not an amino acceptor, little or no activity with asparagine, glutamine, glutamate, threonine, cysteine, methionine, arginine, leucine, valine, isoleucine, phenylalanine, tryptophan, histidine or tyrosine as amino donors [Okuno 1982]
Cofactors in Rattus norvegicus: pyridoxal 5'-phosphate (Km 0.02 mM) [Okuno 1982]; pyridoxal 5'-phosphate [Ishikawa 1996]
Activators (+) in Rattus norvegicus: glucagon (induced by, isoenzyme 1 is increased in activity) [Noguchi 1978]
Inhibitors (-) in Rattus norvegicus: glyoxylate (above 5 mM) [Rowsell 1972]; hydroxylamine (isoenzyme; isoenzyme 1) [Noguchi 1978]; Isonicotinic acid hydrazide (isoenzyme 1 and isoenzyme 2) [Noguchi 1978]; Semicarbazide (isoenzyme; isoenzyme 1) [Noguchi 1978]
KM in Rattus norvegicus: 0.24 mM for L-alanine (pH 7.5, 37°C, mitochondrial isozyme, glyoxylate as amino acceptor) [Rowsell 1972]; 1.11 mM for L-alanine (pH 7.5, 37°C, cytosolic isozyme, glyoxylate as amino acceptor) [Rowsell 1972]; 0.07 mM for glyoxylate (pH 8.2, 37°C, isoenzyme 1, alanine as amino donor) [Noguchi 1978]; 1 mM for glyoxylate (pH 8.2, 37°C, isoenzyme 2, alanine as amino donor) [Noguchi 1978]; 2.1 mM for L-alanine (pH 8.2, 37°C, isoenzyme 1, glyoxylate as amino acceptor) [Noguchi 1978]; 30 mM for L-alanine (pH 8.2, 37°C, isoenzyme 2, glyoxylate as amino acceptor) [Noguchi 1978]; 0.44 mM for glyoxylate (pH 8.0, 37°C, alanine as amino donor) [Okuno 1982]; 0.67 mM for glyoxylate (pH 8.0, 37°C, 2-aminobutyrate as amino donor) [Okuno 1982]; 2.5 mM for pyruvate (pH 8.0, 37°C, 2-aminobutyrate as amino donor) [Okuno 1982]; 2.7 mM for 2-oxobutyrate (pH 8.0, 37°C, alanine as amino donor) [Okuno 1982]; 2.9 mM for L-alanine (pH 8.0, 37°C, 2-oxobutyrate as amino acceptor) [Okuno 1982]; 11 mM for L-alanine (pH 8.0, 37°C, glyoxylate as amino acceptor) [Okuno 1982]; 60 mM for 2-aminobutyrate (pH 8.0, 37°C, glyoxylate as amino acceptor) [Okuno 1982]; 100 mM for 2-aminobutyrate (pH 8.0, 37°C, pyruvate as amino acceptor) [Okuno 1982]
Specific activity in Rattus norvegicus: 2.93 µmol/min/mg [Noguchi 1978]; 21.4 µmol/min/mg (isoenzyme 1) [Noguchi 1978]; 160 µmol/min/mg (isoenzyme 1) [Noguchi 1978]; 160 µmol/min/mg [Okuno 1982]; 4.62 µmol/min/mg (recombinant enzyme) [Ishikawa 1996]
Localisation in Rattus norvegicus: cytosol [Rowsell 1972, Kobayashi 1989]; mitochondrion [Rowsell 1972, Noguchi 1978, Kobayashi 1989, Oda 2000]; peroxisome [Rowsell 1972, Kobayashi 1989, Oda 2000]
Source tissue in Rattus norvegicus: liver [Rowsell 1972, Noguchi 1978, Okuno 1982, Kobayashi 1989, Ishikawa 1996, Oda 2000]; kidney [Okuno 1982]; brain (distributed throughout the brain, with high expression in the retrosplenial cortex and in hippocampal neurons) [Abe 2014]; neuron (distributed throughout the brain, with high expression in the retrosplenial cortex and in hippocampal neurons) [Abe 2014]
Subunits in Rattus norvegicus: dimer (2 * 38000, isoenzyme 1, SDS-PAGE) [Noguchi 1978]; tetramer (4 * 56000, SDS-PAGE) [Okuno 1982]; dimer (2 * 44400, homodimer, recombinant enzyme, SDS-PAGE) [Ishikawa 1996]; dimer (2 * 45000, SDS-PAGE) [Oda 2000]
Molecular weight in Rattus norvegicus: 38000 Da (2 * 38000, isoenzyme 1, SDS-PAGE) [Noguchi 1978]; 77000 Da (isoenzyme 1, gel filtration) [Noguchi 1978]; 80000 Da (sucrose-density-gradient centrifugation) [Noguchi 1978]; 80000 Da (peroxisomal and mitochondrial alanine-glyoxylate aminotransferase 1) [Noguchi 1978, Kobayashi 1989]; 170000 Da (isoenzyme 2, gel filtration) [Noguchi 1978]; 175000 Da (liver isoenzyme 2, gel filtration) [Noguchi 1978, Okuno 1982]; 56000 Da (4 * 56000, SDS-PAGE) [Okuno 1982]; 213000 Da (analytical ultracentrifugation) [Okuno 1982]; 220000 Da (gel filtration) [Okuno 1982]; 236000 Da (sucrose density gradient centrifugation) [Okuno 1982]; 110000 Da [Kobayashi 1989]; 220000 Da [Kobayashi 1989]; 44400 Da (2 * 44400, homodimer, recombinant enzyme, SDS-PAGE) [Ishikawa 1996]; 45000 Da (2 * 45000, SDS-PAGE) [Oda 2000]
pH optimum in Rattus norvegicus: 7-9 (cytosolic isozyme, no distinct pH optimum) [Rowsell 1972]; 8.6 (mitochondrial isozyme) [Rowsell 1972]; 8.3-8.6 [Noguchi 1978]; 8.5-8.8 (isoenzyme 2) [Noguchi 1978]
pH range in Rattus norvegicus: 7-9 [Rowsell 1972]
pI in Rattus norvegicus: 6 (isoelectric focusing on a pH 3.5-10 ampholine gradient) [Noguchi 1978]; 5.2 [Kobayashi 1989]
Storage in Rattus norvegicus: -20°C, 50 mM potassium phosphate buffer, 0.1 mM pyridoxal 5'-phosphate, 1 mM 2-mercaptoethanol, may be stored for at least 4 weeks without loss of either activity [Noguchi 1978]; 0-6°C, 50 mM potassium phosphate buffer, pH 7.5, 0.1 mM pyridoxal 5'-phosphate, 1 mM 2-mercaptoethanol, may be stored for at least 2 weeks with little loss of either activity [Noguchi 1978]; -20°C, crude homogenate can be stored for 6-12 months with little loss of activity [Okuno 1982]; -20°C, purified enzyme, 50% glycerol, can be stored for at least 3 months with little loss in activity [Okuno 1982]; -20°C, purified enzyme, freezing results in formation of floculence and complete loss of activity [Okuno 1982]
Cloning in Rattus norvegicus: Escherichia coli DH1 transformed with pRspt10 [Ishikawa 1996]; mitochondrial and peroxisomal isozymes generated from a single gene by alternative transcription initiation, cloned and expressed in Escherichia coli DH5 and ER1458 [Oda 2000]
Purification in Rattus norvegicus: isoenzyme 1 and 2 [Noguchi 1978]; co-purified with 2-aminobutyrate aminotranferase [Okuno 1982]; recombinant enzyme SPT10 [Ishikawa 1996]
Application in Rattus norvegicus: medicine (after 4 weeks of vitamin B6-deficient diet, hepatic enzyme activity and mRNA level are significantly lower than in control animals. Urinary oxalate-to-creatinine and glycolate-to-creatinine ratios are higher than in controls, but urinary glycine-to-creatinine and citrate-to-creatinine ratios are significantly lower) [Nishijima 2003]

Enzyme: EC 2.6.1.44: alanine-glyoxylate transaminase.
Names used in Homo sapiens: AGXT [Santana 2003, Oppici 2013b, Sun 2019, Dindo 2020]; AGT [Koul 2005, Huber 2005, Coulter-Mackie 2006, Cellini 2007, Ikeda 2008, Hopper 2008, Djordjevic 2010, Cellini 2009, Cellini 2010a, Fargue 2016, Oppici 2013b, Dindo 2019, Dindo 2016, Dindo 2018, Dindo 2020]; alanine-glyoxalate transaminase 1 [Koul 2005, Salido 2006]; alanine:glyoxylate aminotransferase [Huber 2005, Cellini 2007, Bertoldi 2008, Ikeda 2008, Hopper 2008, Coulter-Mackie 2008, Djordjevic 2010, Cellini 2009, Kawai 2012, Cellini 2011, Cellini 2010b, Montioli 2012, Fargue 2013, Ichiyama 2011, Dindo 2019]; alanine:glyoxylate aminotransferase type 1 [Coulter-Mackie 2006]; AGT1 [Salido 2006]; alanine-glyoxylate aminotransferase [Cellini 2008, Dindo 2018, Sun 2019]; AGT-Ma (major allele of alanine:glyoxylate aminotransferase) [Cellini 2009]; AGT-Mi (minor allele of alanine:glyoxylate aminotransferase) [Cellini 2009]; AGXT2 [Rodionov 2010, Jarzebska 2019, Han 2019]; alanine-glyoxylate aminotransferase 2 [Rodionov 2010]; alanine glyoxylate aminotransferase [Cellini 2010a, Dindo 2016]; AGT2 [Jarzebska 2019, Han 2019]; alanine:glyoxylate aminotransferase 2 [Jarzebska 2019]; alanine glyoxalate transaminase 2 [Han 2019]; see also EC 2.6.1.51 [Sun 2019]; alanine: glyoxylate aminotransferase [Dindo 2020]
Protein in Rattus norvegicus: studied in [Rowsell 1972, Noguchi 1978, Okuno 1982, Kobayashi 1989, Ishikawa 1996, Oda 2000]; fed with vitamin B6 deficient diet [Nishijima 2003]; Agxt2 (Q64565) [Abe 2014]
Names used in Rattus norvegicus: EC 2.6.1.51 (serine-pyruvate aminotransferase identical with liver isoenzyme 1) [Noguchi 1978, Okuno 1982, Ishikawa 1996]; alanine-glyoxylate aminotransferase isoenzyme 2 [Okuno 1982]; alanine:2-oxoglutarate aminotransferase (identical with) [Kobayashi 1989]; cytosolic alanine aminotransferase (identical with) [Kobayashi 1989]; serine:pyruvate/alanine:glyoxylate aminotransferase [Ishikawa 1996, Oda 2000]; SPT/AGT [Ishikawa 1996]; D-AIB AT [Abe 2014]

References:
[Rowsell 1972] Rowsell, E.V.; Snell, K.; Carnie, J.A.; Rowsell, K.V. The subcellular distribution of rat liver L-alanine-glyoxylate aminotransferase in relation to a pathway for glucose formation involving glyoxylate (1972), Biochem. J., 127, 155-156.
[Noguchi 1978] Noguchi, T.; Okuno, E.; Takada, Y.; Minatogawa, Y.; Okai, K.; Kido, R. Characteristics of hepatic alanine-glyoxylate aminotransferase in different mammalian species (1978), Biochem. J., 169, 113-122.
[Okuno 1982] Okuno, E.; Minatogawa, Y.; Kido, R. Co-purification of alanine-glyoxylate aminotransferase with 2-aminobutyrate aminotransferase in rat kidney (1982), Biochim. Biophys. Acta, 715, 97-104.
[Kobayashi 1989] Kobayashi, S.; Hayashi, S.; Fujiwara, S.; Noguchi, T. Identity of alanine:glyoxylate aminotransferase with alanine:2-oxoglutarate aminotransferase in rat liver cytosol (1989), Biochimie, 71, 471-475.
[Danpure 1994] Danpure, C.J.; Fryer, P.; Griffiths, S.; Guttridge, K.M.; Jennings, P.R.; Allsop, J.; Moser, A.B.; Naidu, S.; Moser, H.W.; et al. Cytosolic compartmentalization of hepatic alanine:glyoxylate aminotransferase in patients with aberrant peroxisomal biogenesis and its effect on oxalate metabolism (1994), J. Inherit. Metab. Dis., 17, 27-40.
[Horvath 1995] Horvath, V.A.P.; Wanders, R.J.A. Aminooxy acetic acid: a selective inhibitor of alanine:glyoxylate aminotransferase and its use in the diagnosis of primary hyperoxaluria type I (1995), Clin. Chim. Acta, 243, 105-114.
[Ishikawa 1996] Ishikawa, K.; Kaneko, E.; Ichiyama, A. Pyridoxal 5'-phosphate binding of a recombinant rat serine: pyruvate/alanine:glyoxylate aminotransferase (1996), J. Biochem., 119, 970-978.
[Leiper 1996] Leiper, J.M.; Oatey, P.B.; Danpure, C.J. Inhibition of alanine:glyoxylate aminotransferase 1 dimerization is a prerequisite for its peroxisome-to-mitochondrion mistargeting in primary hyperoxaluria type 1 (1996), J. Cell. Biol., 135, 939-951.
[Rumsby 1997] Rumsby, G.; Weir, T.; Samuell, C.T. A semiautomated alanine:glyoxylate aminotransferase assay for the tissue diagnosis of primary hyperoxaluria type 1 (1997), Ann. Clin. Biochem., 34, 400-404.
[Lumb 2000] Lumb, M.J.; Danpure, C.J. Functional synergism between the most common polymorphism in human alanine:glyoxylate aminotransferase and four of the most common disease-causing mutations (2000), J. Biol. Chem., 275, 36415-36422.
[Oda 2000] Oda, T.; Uchida, C.; Miura, S. Mitochondrial targeting signal-induced conformational change and repression of the peroxisomal targeting signal of the precursor for rat liver serine:pyruvate/alanine:glyoxylate aminotransferase (2000), J. Biochem., 127, 665-671.
[Zhang 2001] Zhang, X.; Roe, S.M.; Pearl, L.H.; Danpure, C.J. Crystallization and preliminary crystallographic analysis of human alanine:glyoxylate aminotransferase and its polymorphic variants (2001), Acta Crystallogr. Sect. D, 57, 1936-1937.
[Danpure 2003] Danpure, C.J.; Lumb, M.J.; Birdsey, G.M.; Zhang, X. Alanine:glyoxylate aminotransferase peroxisome-to-mitochondrion mistargeting in human hereditary kidney stone disease (2003), Biochim. Biophys. Acta, 1647, 70-75.
[Santana 2003] Santana, A.; Salido, E.; Torres, A.; Shapiro, L.J. Primary hyperoxaluria type 1 in the Canary Islands: A conformational disease due to I244T mutation in the P11L-containing alanine:glyoxylate aminotransferase (2003), Proc. Natl. Acad. Sci. USA, 100, 7277-7282.
[Zhang 2003] Zhang, X.; Roe, S.M.; Hou, Y.; Bartlam, M.; Rao, Z.; Pearl, L.H.; Danpure, C.J. Crystal structure of alanine:glyoxylate aminotransferase and the relationship between genotype and enzymatic phenotype in primary hyperoxaluria type 1 (2003), J. Mol. Biol., 331, 643-652.
[Nishijima 2003] Nishijima, S.; Sugaya, K.; Morozumi, M.; Hatano, T.; Ogawa, Y. Hepatic alanine-glyoxylate aminotransferase activity and oxalate metabolism in vitamin B6 deficient rats (2003), J. Urol., 169, 683-686.
[Coulter-Mackie 2005b] Coulter-Mackie, M.B.; Lian, Q.; Wong, S.G. Overexpression of human alanine:glyoxylate aminotransferase in Escherichia coli: renaturation from guanidine-HCl and affinity for pyridoxal phosphate co-factor (2005), Protein Expr. Purif., 41, 18-26.
[Koul 2005] Koul, S.; Johnson, T.; Pramanik, S.; Koul, H. Cellular transfection to deliver alanine-glyoxylate aminotransferase to hepatocytes: a rational gene therapy for primary hyperoxaluria-1 (PH-1) (2005), Am. J. Nephrol., 25, 176-182.
[Huber 2005] Huber, P.A.; Birdsey, G.M.; Lumb, M.J.; Prowse, D.T.; Perkins, T.J.; Knight, D.R.; Danpure, C.J. Peroxisomal import of human alanine:glyoxylate aminotransferase requires ancillary targeting information remote from its C terminus (2005), J. Biol. Chem., 280, 27111-27120.
[Coulter-Mackie 2006] Coulter-Mackie, M.B.; Lian, Q. Consequences of missense mutations for dimerization and turnover of alanine:glyoxylate aminotransferase: study of a spectrum of mutations (2006), Mol. Genet. Metab., 89, 349-359.
[Salido 2006] Salido, E.C.; Li, X.M.; Lu, Y.; Wang, X.; Santana, A.; Roy-Chowdhury, N.; Torres, A.; Shapiro, L.J.; Roy-Chowdhury, J. Alanine-glyoxylate aminotransferase-deficient mice, a model for primary hyperoxaluria that responds to adenoviral gene transfer (2006), Proc. Natl. Acad. Sci. USA, 103, 18249-18254.
[Cellini 2007] Cellini, B.; Bertoldi, M.; Montioli, R.; Paiardini, A.; Borri Voltattorni, C. Human wild-type alanine:glyoxylate aminotransferase and its naturally occurring G82E variant: functional properties and physiological implications (2007), Biochem. J., 408, 39-50.
[Bertoldi 2008] Bertoldi, M.; Cellini, B.; Paiardini, A.; Montioli, R.; Borri Voltattorni, C. Reactions of human liver peroxisomal alanine:glyoxylate aminotransferase with beta -chloro-L-alanine and L-cysteine: Spectroscopic and kinetic analysis (2008), Biochim. Biophys. Acta, 1784, 1356-1362.
[Ikeda 2008] Ikeda, M.; Kanouchi, H.; Minatogawa, Y. Characterization of peroxisomal targeting signals on alanine: glyoxylate aminotransferase (2008), Biol. Pharm. Bull., 31, 131-134.
[Hopper 2008] Hopper, E.D.; Pittman, A.M.; Fitzgerald, M.C.; Tucker, C.L. In vivo and in vitro examination of stability of primary hyperoxaluria-associated human alanine:glyoxylate aminotransferase (2008), J. Biol. Chem., 283, 30493-30502.
[Coulter-Mackie 2008] Coulter-Mackie, M.B.; Lian, Q. Partial trypsin digestion as an indicator of mis-folding of mutant alanine:glyoxylate aminotransferase and chaperone effects of specific ligands. Study of a spectrum of missense mutants (2008), Mol. Genet. Metab., 94, 368-374.
[Cellini 2008] Cellini, B.; Montioli, R.; Bianconi, S.; Lopez-Alonso, J.P.; Voltattorni, C.B. Construction, purification and characterization of untagged human liver alanine-glyoxylate aminotransferase expressed in Escherichia coli (2008), Protein Pept. Lett., 15, 153-159.
[Djordjevic 2010] Djordjevic, S.; Zhang, X.; Bartlam, M.; Ye, S.; Rao, Z.; Danpure, C.J. Structural implications of a G170R mutation of alanine:glyoxylate aminotransferase that is associated with peroxisome-to-mitochondrion mistargeting (2010), Acta Crystallogr. Sect. F, 66, 233-236.
[Cellini 2009] Cellini, B.; Montioli, R.; Paiardini, A.; Lorenzetto, A.; Voltattorni, C.B. Molecular insight into the synergism between the minor allele of human liver peroxisomal alanine:glyoxylate aminotransferase and the F152I mutation (2009), J. Biol. Chem., 284, 8349-8358.
[Rodionov 2010] Rodionov, R.N.; Murry, D.J.; Vaulman, S.F.; Stevens, J.W.; Lentz, S.R. Human alanine-glyoxylate aminotransferase 2 lowers asymmetric dimethylarginine and protects from inhibition of nitric oxide production (2010), J. Biol. Chem., 285, 5385-5391.
[Cellini 2010a] Cellini, B.; Montioli, R.; Paiardini, A.; Lorenzetto, A.; Maset, F.; Bellini, T.; Oppici, E.; Voltattorni, C.B. Molecular defects of the glycine 41 variants of alanine glyoxylate aminotransferase associated with primary hyperoxaluria type I (2010), Proc. Natl. Acad. Sci. USA, 107, 2896-2901.
[Kawai 2012] Kawai, C.; Minatogawa, Y.; Akiyoshi, H.; Hirose, S.; Suehiro, T.; Tone, S. A novel mutation of human liver alanine:glyoxylate aminotransferase causes primary hyperoxaluria type 1: immunohistochemical quantification and subcellular distribution (2012), Acta Histochem. Cytochem., 45, 121-129.
[Cellini 2011] Cellini, B.; Montioli, R.; Voltattorni, C.B. Human liver peroxisomal alanine:glyoxylate aminotransferase: characterization of the two allelic forms and their pathogenic variants (2011), Biochim. Biophys. Acta, 1814, 1577-1584.
[Cellini 2010b] Cellini, B.; Lorenzetto, A.; Montioli, R.; Oppici, E.; Voltattorni, C.B. Human liver peroxisomal alanine:glyoxylate aminotransferase: Different stability under chemical stress of the major allele, the minor allele, and its pathogenic G170R variant (2010), Biochimie, 92, 1801-1811.
[Montioli 2012] Montioli, R.; Fargue, S.; Lewin, J.; Zamparelli, C.; Danpure, C.J.; Borri Voltattorni, C.; Cellini, B. The N-terminal extension is essential for the formation of the active dimeric structure of liver peroxisomal alanine:glyoxylate aminotransferase (2012), Int. J. Biochem. Cell Biol., 44, 536-546.
[Fargue 2013] Fargue, S.; Lewin, J.; Rumsby, G.; Danpure, C.J. Four of the most common mutations in primary hyperoxaluria type 1 unmask the cryptic mitochondrial targeting sequence of alanine:glyoxylate aminotransferase encoded by the polymorphic minor allele (2013), J. Biol. Chem., 288, 2475-2484.
[Ichiyama 2011] Ichiyama, A. Studies on a unique organelle localization of a liver enzyme, serine:pyruvate (or alanine:glyoxylate) aminotransferase (2011), Proc. Jpn. Acad. Ser. B Phys. Biol. Sci., 87, 274-286.
[Oppici 2013a] Oppici, E.; Roncador, A.; Montioli, R.; Bianconi, S.; Cellini, B. Gly161 mutations associated with Primary Hyperoxaluria Type I induce the cytosolic aggregation and the intracellular degradation of the apo-form of alanine:glyoxylate aminotransferase (2013), Biochim. Biophys. Acta, 1832, 2277-2288.
[Fargue 2016] Fargue, S.; Knight, J.; Holmes, R.P.; Rumsby, G.; Danpure, C.J. Effects of alanine:glyoxylate aminotransferase variants and pyridoxine sensitivity on oxalate metabolism in a cell-based cytotoxicity assay (2016), Biochim. Biophys. Acta, 1862, 1055-1062.
[Abe 2014] Abe, M.; Ochi, S.; Mori, Y.; Yamazaki, K.; Ishimaru, T.; Yoshino, Y.; Fukuhara, R.; Tanimukai, S.; Matsuda, S.; Ueno, S. Distribution of D-3-aminoisobutyrate-pyruvate aminotransferase in the rat brain (2014), BMC Neurosci., 15, 53.
[Oppici 2013b] Oppici, E.; Fodor, K.; Paiardini, A.; Williams, C.; Voltattorni, C.B.; Wilmanns, M.; Cellini, B. Crystal structure of the S187F variant of human liver alanine: glyoxylate [corrected] aminotransferase associated with primary hyperoxaluria type I and its functional implications (2013), Proteins, 81, 1457-1465.
[Jarzebska 2019] Jarzebska, N.; Georgi, S.; Jabs, N.; Brilloff, S.; Maas, R.; Rodionov, R.N.; Zietz, C.; Montresor, S.; Hohenstein, B.; Weiss, N. Kidney and liver are the main organs of expression of a key metabolic enzyme alanine glyoxylate aminotransferase 2 in humans (2019), Atheroscler. Suppl., 40, 106-112 .
[Dindo 2019] Dindo, M.; Grottelli, S.; Annunziato, G.; Giardina, G.; Pieroni, M.; Pampalone, G.; Faccini, A.; Cutruzzola, F.; Laurino, P.; Costantino, G.; Cellini, B. Cycloserine enantiomers are reversible inhibitors of human alanine glyoxylate aminotransferase implications for primary hyperoxaluria type 1 (2019), Biochem. J., 476, 3751-3768 .
[Dindo 2016] Dindo, M.; Montioli, R.; Busato, M.; Giorgetti, A.; Cellini, B.; Borri Voltattorni, C. Effects of interface mutations on the dimerization of alanine glyoxylate aminotransferase and implications in the mistargeting of the pathogenic variants F152I and I244T (2016), Biochimie, 131, 137-148 .
[Han 2019] Han, Q.; Yang, C.; Lu, J.; Zhang, Y.; Li, J. Metabolism of oxalate in humans a potential role kynurenine aminotransferase/glutamine transaminase/cysteine conjugate beta-lyase plays in hyperoxaluria (2019), Curr. Med. Chem., 26, 4944-4963 .
[Dindo 2018] Dindo, M.; Oppici, E.; DellOrco, D.; Montone, R.; Cellini, B. Correlation between the molecular effects of mutations at the dimer interface of alanine-glyoxylate aminotransferase leading to primary hyperoxaluria type I and the cellular response to vitamin B6 (2018), J. Inherit. Metab. Dis., 41, 263-275 .
[Sun 2019] Sun, Y.; Li, W.; Shen, S.; Yang, X.; Lu, B.; Zhang, X.; Lu, P.; Shen, Y.; Ji, J. Loss of alanine-glyoxylate and serine-pyruvate aminotransferase expression accelerated the progression of hepatocellular carcinoma and predicted poor prognosis (2019), J. Transl. Med., 17, 390 .
[Dindo 2020] Dindo, M.; Mandrile, G.; Conter, C.; Montone, R.; Giachino, D.; Pelle, A.; Costantini, C.; Cellini, B. The ILE56 mutation on different genetic backgrounds of alanine glyoxylate aminotransferase clinical features and biochemical characterization (2020), Mol. Genet. Metab., 131, 171-180 .